Organism: Escherichia coli
Category: Metabolite Pathway / Metabolic

Summary
Fructose metabolism begins with the transport of beta-D-glucose 6-phosphate through a glucose PTS permease. This compound is isomerized by a glucose-6-phosphate isomerase resulting in fructose 6-phosphate. This compound can be phosphorylated by two different enzymes: a pyridoxal phosphatase/fructose 1,6-bisphosphatase or an ATP-driven 6-phosphofructokinase-1, resulting in fructose 1,6-biphosphate. This compound can either react with a fructose bisphosphate aldolase class 1 resulting in D-glyceraldehyde 3-phosphate and dihydroxyacetone phosphate or through a fructose biphosphate aldolase class 2 resulting in D-glyceraldehyde 3-phosphate. This compound can then either react in a reversible triosephosphate isomerase resulting in dihydroxyacetone phosphate or react with a phosphate through an NAD-dependent glyceraldehyde 3-phosphate dehydrogenase resulting in glyceric acid 1,3-biphosphate. This compound is dephosphorylated by a phosphoglycerate kinase resulting in 3-phosphoglyceric acid. This compound, in turn, can either react with a 2,3-bisphosphoglycerate-independent phosphoglycerate mutase or a 2,3-bisphosphoglycerate-independent phosphoglycerate mutase resulting in 2-phospho-D-glyceric acid. This compound interacts with an enolase resulting in a phosphoenolpyruvic acid and water. Phosphoenolpyruvic acid can react either through an AMP-driven phosphoenoylpyruvate synthase or an ADP-driven pyruvate kinase protein complex resulting in pyruvic acid. The pyruvic acid reacts with CoA through an NAD-driven pyruvate dehydrogenase complex resulting in carbon dioxide and an acetyl-CoA which gets incorporated into the TCA cycle pathway.

Reactions
1. β-D-Glucose [Periplasmic Space] + HPr - phosphorylated [Cytosol] => β-D-Glucose 6-phosphate [Cytosol] + HPr [Cytosol]; catalysed by glucose PTS permease (ptsG, crr) in Inner Membrane; EC 2.7.1.69
2. Mannitol [Periplasmic Space] + HPr - phosphorylated [Cytosol] => Mannitol 1-phosphate [Cytosol] + HPr [Cytosol]; catalysed by mannitol PTS permease (mtlA) in Inner Membrane; EC 2.7.1.69
3. β-D-Glucose 6-phosphate => Fructose 6-phosphate; catalysed by phosphoglucose isomerase (pgi); EC 5.3.1.9; in Cytoplasm
4. NADH + Fructose 6-phosphate + Hydrogen Ion <=> Mannitol 1-phosphate + NAD; catalysed by mannitol-1-phosphate 5-dehydrogenase (mtlD); EC 1.1.1.17
5. Phosphate + Fructose 6-phosphate => Fructose 1,6-bisphosphate + Water; catalysed by fructose-1,6-bisphosphatase (yggF), fructose 1,6-bisphosphatase 2 (glpX), Fructose-1,6-bisphosphatase 1 (fbp), Phosphatase ybhA (ybhA); EC 3.1.3.11; in Cytosol
6. Fructose 1,6-bisphosphate <=> Dihydroxyacetone phosphate + D-Glyceraldehyde 3-phosphate; catalysed by fructose bisphosphate aldolase (fbaA, fbaB); EC 4.1.2.13; in Cytosol
7. D-Glyceraldehyde 3-phosphate <=> Dihydroxyacetone phosphate; catalysed by triosephosphate isomerase (tpiA); EC 5.3.1.1
8. Phosphate + NAD + D-Glyceraldehyde 3-phosphate => Hydrogen Ion + NADH + Glyceric acid 1,3-biphosphate; catalysed by Glyceraldehyde 3-phosphate dehydrogenase (gapA); EC 1.2.1.12; in Cytosol
9. Adenosine diphosphate + Glyceric acid 1,3-biphosphate => 3-Phosphoglyceric acid + Adenosine triphosphate; catalysed by Phosphoglycerate kinase (pgk); EC 2.7.2.3
10. 3-Phosphoglyceric acid => 2-Phospho-D-glyceric acid; catalysed by phosphoglycerate mutase (gpmA)
11. 2-Phospho-D-glyceric acid => Water + Phosphoenolpyruvic acid; catalysed by enolase (eno); EC 4.2.1.11
12. 2 Hydrogen Ion + Adenosine monophosphate + Phosphoenolpyruvic acid + Phosphate => Pyruvic acid + Water + Adenosine triphosphate; catalysed by phosphoenolpyruvate synthetase (ppsA); EC 2.7.9.2; in Cytoplasm
13. Coenzyme A + Pyruvic acid + NAD => NADH + Carbon dioxide + Acetyl-CoA; catalysed by Pyruvate dehydrogenase complex; EC 1.2.4.1
14. Dihydrolipoamide + Acetyl-CoA <=> Coenzyme A + S-Acetyldihydrolipoamide; catalysed by Dihydrolipoyllysine-residue acetyltransferase component of pyruvate dehydrogenase complex (aceF); EC 2.3.1.12
15. Adenosine diphosphate + Hydrogen Ion + Phosphoenolpyruvic acid => Pyruvic acid + Adenosine triphosphate; catalysed by pyruvate kinase (pykA, pykF); EC 2.7.1.40
16. 3-Phosphoglyceric acid => 2-Phospho-D-glyceric acid; catalysed by 2,3-bisphosphoglycerate-independent phosphoglycerate mutase (gpmM); in Cytosol
17. Fructose 6-phosphate + Adenosine triphosphate => Adenosine diphosphate + Hydrogen Ion + Fructose 1,6-bisphosphate; catalysed by 6-phosphofructokinase-1 (pfkB, pfkA)
18. Dihydrolipoamide + Succinyl-CoA => Coenzyme A + (S)-Succinyldihydrolipoamide; catalysed by Dihydrolipoyllysine-residue acetyltransferase component of pyruvate dehydrogenase complex (aceF)

Linked pathways
Serine Biosynthesis and Metabolism (SMP0000829) via 3-Phosphoglyceric acid; Fucose and Rhamnose Degradation (SMP0000846) via Dihydroxyacetone phosphate; Lipopolysaccharide Biosynthesis (SMP0000851) via Fructose 6-phosphate; TCA Cycle (SMP0000802) via Acetyl-CoA

Proteins
Glucose-specific phosphotransferase enzyme IIA component (crr, P69783); Pyruvate kinase I (pykF, P0AD61); PTS system glucose-specific EIICB component (ptsG, P69786); Glyceraldehyde-3-phosphate dehydrogenase A (gapA, P0A9B2); Fructose-1,6-bisphosphatase class 1 (fbp, P0A993); Fructose-bisphosphate aldolase class 1 (fbaB, P0A991); mannitol-1-phosphate 5-dehydrogenase (mtlD, P09424); Fructose-1,6-bisphosphatase class 2 (glpX, P0A9C9); Enolase (eno, P0A6P9); Uncharacterized protein yggF (yggF, P21437); Glucose-6-phosphate isomerase (pgi, P0A6T1); Phosphocarrier protein HPr (ptsH, P0AA04); Pyruvate kinase II (pykA, P21599); Fructose-bisphosphate aldolase class 2 (fbaA, P0AB71); Phosphoglycerate kinase (pgk, P0A799); Triosephosphate isomerase (tpiA, P0A858); Dihydrolipoyllysine-residue acetyltransferase component of pyruvate dehydrogenase complex (aceF, P06959); PTS system mannitol-specific EIICBA component (mtlA, P00550); 2,3-bisphosphoglycerate-dependent phosphoglycerate mutase (gpmA, P62707); 2,3-bisphosphoglycerate-independent phosphoglycerate mutase (gpmM, P37689); 6-phosphofructokinase II (pfkB, P06999); 6-phosphofructokinase I (pfkA, P0A796); Phosphatase ybhA (ybhA, P21829); Phosphoenolpyruvate synthase (ppsA, P23538)

Metabolites
(S)-Succinyldihydrolipoamide; 2-Phospho-D-glyceric acid; 3-Phosphoglyceric acid; Acetyl-CoA; Adenosine diphosphate; Adenosine monophosphate; Adenosine triphosphate; Carbon dioxide; Coenzyme A; D-Glyceraldehyde 3-phosphate; Dihydrolipoamide; Dihydroxyacetone phosphate; Fructose 1,6-bisphosphate; Fructose 6-phosphate; Glyceric acid 1,3-biphosphate; Hydrogen Ion; Mannitol; Mannitol 1-phosphate; NAD; NADH; Phosphate; Phosphoenolpyruvic acid; Pyruvic acid; S-Acetyldihydrolipoamide; Succinyl-CoA; Water; β-D-Glucose; β-D-Glucose 6-phosphate

References
PMID 27766116, PMID 14511906, PMID 2549364, PMID 1593646, PMID 10986273, PMID 1400248, PMID 8346018, PMID 6327623, PMID 2843822, PMID 7610040, PMID 9278503, PMID 16738553, PMID 2546007, PMID 7665460, PMID 8564363, PMID 8905232, PMID 6235149, PMID 6310120

Pathway: Glycolysis and Pyruvate Dehydrogenase (SMP0000807, PW000785)